Angiotensin I
Mus musculus, Comparative Toxicogenomics Database, MeSH D000803

Interactions in context:
- ACE2 protein affects the abundance of Angiotensin I (PMID 27649628)
- [ACE2 protein affects the abundance of Angiotensin I] which affects the abundance of angiotensin I (1-7) (PMID 27649628)
- [ACE2 protein affects the abundance of Angiotensin I] which affects the abundance of Angiotensin II (PMID 27649628)
